Reduced, survival
Key event 592, AOP-Wiki

Level of organisation: Population
Component: process life span trait (VT:0005372), action decreased
Upstream events: Increased, predation; Reduced, feeding 1

Part of:
- Sodium channel inhibition leading to reduced survival (AOP 91, as adverse outcome)
- Ether-a-go-go (ERG) voltage-gated potassium channel inhibition leading to reduced survival (AOP 95, as adverse outcome)